6-deoxypenciclovir
Homo sapiens, Comparative Toxicogenomics Database, MeSH C108016

Interactions in context:
- AOX1 protein affects the metabolism of 6-deoxypenciclovir (PMID 20444863)
